Kinetic measurements of one enzymatic reaction
Lactococcus lactis subsp. cremoris: membrane alanyl aminopeptidase (EC 3.4.11.2), pepN (P0C2T8). Source: A study of the substrate specificity of aminopeptidase N from Lactococcus lactis subsp. cremoris Wg2 (PMID 8579823).
  forward direction; recombinant; pH 7.2, 36 °C; concentration(Ala-Phe) 0 to 0.001 M, concentration(unknown compound) 6.667e-09 katal l^-1, Km(Ala-Phe) 0.00057 M
Lactococcus lactis subsp. cremoris: Dipeptidases (EC 3.4.13), pepV (Q84BV1). Source: Characterization and kinetic analysis of enzyme-substrate recognition by three recombinant lactococcal PepVs (PMID 16962986).
  forward direction; rate law Michaelis-Menten; recombinant; pH 7.5, 37 °C; Km(Ala-Phe) 0.0012 ± 8e-05 M, kcat 2170 ± 50 s^-1, kcat/Km(Ala-Phe) 1.82e+06 M^-1 s^-1, concentration(Ala-Phe) 0.00056 to 0.005 M
Lactococcus lactis subsp. hordniae: Dipeptidases (EC 3.4.13), pepV (Q84BU9). Source: Characterization and kinetic analysis of enzyme-substrate recognition by three recombinant lactococcal PepVs (PMID 16962986).
  forward direction; rate law Michaelis-Menten; recombinant; pH 7.5, 37 °C; kcat 1500 ± 60 s^-1, Km(Ala-Phe) 0.00104 ± 9e-05 M, kcat/Km(Ala-Phe) 1.44e+06 M^-1 s^-1, concentration(Ala-Phe) 0.00056 to 0.005 M
Lactococcus lactis subsp. lactis bv. Diacetylactis: Dipeptidases (EC 3.4.13), pepV (Q83U23). Source: Characterization and kinetic analysis of enzyme-substrate recognition by three recombinant lactococcal PepVs (PMID 16962986).
  forward direction; rate law Michaelis-Menten; recombinant; pH 7.5, 37 °C; kcat/Km(Ala-Phe) 1.15e+06 M^-1 s^-1, concentration(Ala-Phe) 0.00056 to 0.005 M, Km(Ala-Phe) 0.00201 ± 0.00046 M, kcat 2310 ± 260 s^-1

Reaction: H2O + Ala-Phe <-> Alanine + Phenylalanine (SABIO-RK)